Reaction: Fe2+ + Heme + Indole-3-propionic acid + Tryptophan 2,3-dioxygenase <-> Enzyme-ferrous Fe(II) heme-Indolepropionic acid complex (SABIO-RK)

Xanthomonas campestris: tryptophan 2,3-dioxygenase (EC 1.13.11.11), kynA (Q8PDA8). Source: Molecular insights into substrate recognition and catalysis by tryptophan 2,3-dioxygenase (PMID 17197414).
  - Heme + Tryptophan 2,3-dioxygenase + Indole-3-propionic acid + Fe2+ => Enzyme-ferrous Fe(II) heme-Indolepropionic acid complex